Reactions and enzymes of one metabolic pathway
- 6-hydroxyhexanoate dehydrogenase (EC 1.1.1.258): 6-hydroxyhexanoate + NAD+ = 6-oxohexanoate + NADH + H+
   note: natural substrates
   ids: KEGG R05283; MetaCyc 6-HYDROXYHEXANOATE-OXIDATION-RXN; BRENDA BR26043
- alcohol dehydrogenase (EC 1.1.1.1) [Homo sapiens ADH1A, ADH1B, ADH1C, ADH6, ADH7, ADH5; Mus musculus Adh1, Adh7, Adh5; Saccharomyces cerevisiae S288C ADH1, ADH2, ADH3, ADH4, ADH5, SFA1; Escherichia coli K-12 yiaY, adhE, adhP, eutG, frmA; Arabidopsis thaliana ADH1, At1g22430, At1g22440, At1g32780, At1g64710, At4g22110, At5g24760, At5g42250, ADH2]; indanol dehydrogenase (EC 1.1.1.112) [Homo sapiens AKR1C1, AKR1C2]; cyclopentanol dehydrogenase (EC 1.1.1.163); carbonyl reductase (NADPH) (EC 1.1.1.184) [Homo sapiens CBR1, CBR3, DHRS4; Mus musculus Cbr1, Cbr2, Cbr3, Dhrs4]; carveol dehydrogenase (EC 1.1.1.243); cyclohexanol dehydrogenase (EC 1.1.1.245); alcohol dehydrogenase [NAD(P)+] (EC 1.1.1.71) [Homo sapiens CBR1; Mus musculus Cbr1]: cyclohexanol + NAD+ = cyclohexanone + NADH + H+
   note: natural substrates
   ids: KEGG R02229; MetaCyc CYCLOHEXANOL-DEHYDROGENASE-RXN; SABIO-RK 8784; BRENDA BR29281
- aldehyde dehydrogenase (NADP+) (EC 1.2.1.4) [Saccharomyces cerevisiae S288C ALD5, ALD6; Escherichia coli K-12 aldB]; 6-oxohexanoate dehydrogenase (EC 1.2.1.63): 6-oxohexanoate + NADP+ + H2O = adipate + NADPH + H+
   note: natural substrates
   ids: KEGG R05099; MetaCyc 6-OXOHEXANOATE-OXIDATION-RXN; BRENDA BR29419
- cyclopentanone monooxygenase (EC 1.14.13.16); cyclohexanone monooxygenase (EC 1.14.13.22); phenylacetone monooxygenase (EC 1.14.13.92): cyclohexanone + NADPH + H+ + O2 = hexano-6-lactone + NADP+ + H2O
   note: natural substrates
   ids: KEGG R02231; MetaCyc CYCLOHEXANONE-MONOOXYGENASE-RXN; SABIO-RK 2202; BRENDA BR40431
Gene names in square brackets are Swiss-Prot proteins with that EC number.

Pathway: cyclohexanol degradation (BRENDA pathway; reactions matched in BKMS-react)